Reaction: 5-Fluorodeoxyuridine 5'-phosphate + ADP = ATP + floxuridine
Not balanced or not checked.
Compounds:
- 5-Fluorodeoxyuridine 5'-phosphate (MNXM166548; sabiorkM:27852)
- ADP (MNXM40333; chebi:456216), C10H12N5O10P2, charge -3, SMILES NC1=NC=NC2=C1N=CN2[C@@H]1O[C@H](COP(=O)([O-])OP(=O)([O-])[O-])[C@@H](O)[C@H]1O
- ATP (MNXM3; chebi:30616), C10H12N5O13P3, charge -4, SMILES NC1=NC=NC2=C1N=CN2[C@@H]1O[C@H](COP(=O)([O-])OP(=O)([O-])OP(=O)([O-])[O-])[C@@H](O)[C@H]1O
- floxuridine (MNXM6122; chebi:60761), C9H11FN2O5, charge 0, SMILES O=C1NC(=O)N([C@H]2C[C@H](O)[C@@H](CO)O2)C=C1F

The same reaction in each source database:
- SABIO-RK: ATP + 5-Fluorodeoxyuridine = ADP + 5-Fluorodeoxyuridine 5'-phosphate

Names: thymidine kinase
EC numbers: 2.7.1.21 (thymidine kinase)
Source identifiers: SABIO-RK 12642
MetaNetX MNXR131417
